An enzyme

Reaction
L-ornithine = putrescine + CO2

Reactions in KEGG
L-Ornithine <=> Putrescine + CO2 (R00670)

Substrates
L-ornithine

Products
putrescine; CO2

Pathways
Arginine and proline metabolism (map00330)
Glutathione metabolism (map00480)
Metabolic pathways (map01100)
Biosynthesis of secondary metabolites (map01110)

The enzyme described above: ornithine decarboxylase
EC 4.1.1.17
Class: Lyases > Carbon-carbon lyases > Carboxy-lyases
Systematic name: L-ornithine carboxy-lyase (putrescine-forming)
Also called: SpeC; L-ornithine carboxy-lyase

Comment
A pyridoxal-phosphate protein.

Orthologs
ornithine decarboxylase (ODC1, speC, K01581): human ODC1; budding yeast SPE1; E. coli speF, speC

History
EC 4.1.1.17 created 1961

References
Ono M et al. Studies on ornithine decarboxylase from the liver of thioacetamide-treated rats. Purification and some properties. Biochim Biophys Acta 284:285-97 (1972) PMID:5073764
Taylor ES and Gale EF. Studies on bacterial amino-acid decarboxylases: 6. Codecarboxylase content and action of inhibitors. Biochem J 39:52-8 (1945) PMID:16747854
